SH2B1 (SH2B adaptor protein 1)
Signalling relations curated in SPIKE. Organism: Homo sapiens.

Interacts with: EGFR [PMID 16273093]